MNXR174679: Mg2+-ATPase

Reaction: H(+) (MNXM1) [side 1] + ADP (MNXM40333) [side 1] + 1,2-dioctadecanoyl-sn-glycero-3-phosphocholine (MNXM69533) [side 2] + phosphate (MNXM9) [side 1] = ATP (MNXM3) [side 1] + 1,2-dioctadecanoyl-sn-glycero-3-phosphocholine (MNXM69533) [side 1] + H2O (WATER) [side 1]
Mass and charge balanced. Transport between compartments.
Compounds:
- H(+) (MNXM1; mnx:PROTON), H, charge 1, SMILES [H+]
- ADP (MNXM40333; chebi:456216), C10H12N5O10P2, charge -3, SMILES NC1=NC=NC2=C1N=CN2[C@@H]1O[C@H](COP(=O)([O-])OP(=O)([O-])[O-])[C@@H](O)[C@H]1O
- 1,2-dioctadecanoyl-sn-glycero-3-phosphocholine (MNXM69533; chebi:83718), C44H88NO8P, charge 0, SMILES CCCCCCCCCCCCCCCCCC(=O)OC[C@H](COP(=O)([O-])OCC[N+](C)(C)C)OC(=O)CCCCCCCCCCCCCCCCC
- phosphate (MNXM9; chebi:43474), HO4P, charge -2, SMILES [H]OP(=O)([O-])[O-]
- ATP (MNXM3; chebi:30616), C10H12N5O13P3, charge -4, SMILES NC1=NC=NC2=C1N=CN2[C@@H]1O[C@H](COP(=O)([O-])OP(=O)([O-])OP(=O)([O-])[O-])[C@@H](O)[C@H]1O
- H2O (WATER; mnx:WATER), H2O, charge 0, SMILES [H]O[H]
EC numbers: 3.6.3.1 (Transferred entry: 7.6.2.1)

The same reaction in each source database:
- ModelSEED rxn18353 (Mg2+-ATPase; 3.6.3.1-RXN.ce.metaexp.L-1-LECITHIN_L-1-LECITHIN; ATP phosphohydrolase (phospholipid-flipping); aminophospholipid-transporting ATPase; flippase; phospholipid-translocating ATPase): H2O [inside] + ATP [inside] + (2-{[2,3-bis(octadecanoyloxy)propyl phosphonato]oxy}ethyl)trimethylazanium [inside] = ADP [inside] + Phosphate [inside] + H+ [inside] + (2-{[2,3-bis(octadecanoyloxy)propyl phosphonato]oxy}ethyl)trimethylazanium [outside]
